# 4-Androstenediol
KEGG compound C14210
Also called: Androst-4-ene-3beta,17beta-diol

Properties:
- Formula: C19H30O2
- Exact mass: 290.2246
- Mol weight: 290.44

Classification:
- Compounds with biological roles > Steroids > 19-Carbon atoms > Androstane derivatives
- Lipids > ST  Sterol lipids > ST02 Steroids > ST0202 C19 steroids (androgens) and derivatives

Cross-references:
- CAS: 1156-92-9
- PubChem: 7847020
- ChEBI: 34386
- LIPIDMAPS: LMST02020105
- J-GLOBAL: J527.928C
